Pathway: glycolysis
Organism: Felis catus (Cat) (Felis silvestris catus)

Class: Carbohydrate degradation

Sub-pathway: pyruvate from D-glyceraldehyde 3-phosphate
Step 1 of 5: Glyceraldehyde-3-phosphate dehydrogenase, gene GAPDH, UniProt Q9N2D5, EC 1.2.1.12, 2.6.99.-
  D-glyceraldehyde 3-phosphate + phosphate + NAD(+) <=> (2R)-3-phospho-glyceroyl phosphate + NADH + H(+) [RHEA:10300]
  S-nitroso-L-cysteinyl-[GAPDH] + L-cysteinyl-[protein] => L-cysteinyl-[GAPDH] + S-nitroso-L-cysteinyl-[protein] [RHEA:66684]
  D-erythrose 4-phosphate + phosphate + NAD(+) = (2R,3R)-1,4-bisphosphoerythronate + NADH + H(+) [RHEA:86563]
  Regulation: Glyceraldehyde-3-phosphate dehydrogenase activity is inhibited by fumarate, via the formation of S-(2-succinyl)cysteine residues.
  Location: Cytoplasm, cytosol. Cytoplasm, cytoskeleton. Nucleus
Step 5 of 5: Pyruvate kinase PKM, gene PKM, UniProt P11979, EC 2.7.1.40, 2.7.11.1, 2.7.10.2
  phosphoenolpyruvate + ADP + H(+) => pyruvate + ATP [RHEA:18157]
  pyruvate + ATP = phosphoenolpyruvate + ADP + H(+) [RHEA:18157]
  L-tyrosyl-[protein] + ATP => O-phospho-L-tyrosyl-[protein] + ADP + H(+) [RHEA:10596]
  L-threonyl-[protein] + ATP => O-phospho-L-threonyl-[protein] + ADP + H(+) [RHEA:46608]
  Cofactors: Mg(2+), K(+)
  Regulation: [Isoform M2]: Isoform M2 is allosterically activated by D-fructose 1,6-bisphosphate (FBP). Inhibited by oxalate and 3,3',5-triiodo-L-thyronine (T3). The activity of the tetrameric form is inhibited by PML. Selective binding to tyrosine-phosphorylated peptides releases the allosteric activator FBP, leading to inhibition of PKM enzymatic activity, this diverts glucose metabolites from energy production to anabolic processes when cells are stimulated by certain growth factors. Glycolytic flux are highly dependent on de novo biosynthesis of serine and glycine, and serine is a natural ligand and allosteric activator of isoform M2.
  Regulation: [Isoform M1]: Has high pyruvate kinase activity by itself and does not require allosteric activation by D-fructose 1,6-bisphosphate (FBP) for activity.
  Location: [Isoform M2]: Cytoplasm. Nucleus. [Isoform M1]: Cytoplasm
  Function: Catalyzes the final rate-limiting step of glycolysis by mediating the transfer of a phosphoryl group from phosphoenolpyruvate (PEP) to ADP, generating ATP. The ratio between the highly active tetrameric form and nearly inactive dimeric form determines whether glucose carbons are channeled to biosynthetic processes or used for glycolytic ATP production. The transition between the 2 forms contributes to the control of glycolysis and is important for tumor cell proliferation and survival.
  Function: [Isoform M2]: Isoform specifically expressed during embryogenesis that has low pyruvate kinase activity by itself and requires allosteric activation by D-fructose 1,6-bisphosphate (FBP) for pyruvate kinase activity. In addition to its pyruvate kinase activity in the cytoplasm, also acts as a regulator of transcription in the nucleus by acting as a protein kinase. Translocates into the nucleus in response to various signals, such as EGF receptor activation, and homodimerizes, leading to its conversion into a protein threonine- and tyrosine-protein kinase. Catalyzes phosphorylation of STAT3 at 'Tyr-705' and histone H3 at 'Thr-11' (H3T11ph), leading to activate transcription. Its ability to activate transcription plays a role in cancer cells by promoting cell proliferation and promote tumorigenesis (By similarity). Promotes the expression of the immune checkpoint protein CD274 in BMAL1-deficient macrophages. May also act as a translation regulator for a subset of mRNAs, independently of its pyruvate kinase activity: associates with subpools of endoplasmic reticulum-associated ribosomes, binds directly to the mRNAs translated at the endoplasmic reticulum and promotes translation of these endoplasmic reticulum-destined mRNAs (By similarity). Plays a role in caspase independent cell death of tumor cells (By similarity).
  Function: [Isoform M1]: Pyruvate kinase isoform expressed in adult tissues, which replaces isoform M2 after birth. In contrast to isoform M2, has high pyruvate kinase activity by itself and does not require allosteric activation by D-fructose 1,6-bisphosphate (FBP) for activity.
  Evidence for the pathway: by similarity
